Caption: Schematic network of sugar and organic metabolism network. The numbers colored in red are enzyme identifier number. Differential metabolites are in green boxes while the white boxes are other pathway related metabolites. The bars with four small blocks in each DEGs or differential metabolites are the relative fold change value on 7, 14, 21 and 28 days. Orange color means up-regulated under chilling injury and green means down-regulated at that time point. The higher the intensity of the color, the greater the difference. Solid line between two metabolites means a straight reaction while a dashed line means some omission of several metabolites and genes. The enzyme identifier meaning are as follows: 1.1.1.22: UDP-glucose 6-dehydrogenase 2; 1.1.1.37: malate dehydrogenase; 1.1.1.42: isocitrate dehydrogenase; 1.2.1.12: glyceraldehyde-3-phosphate dehydrogenase GAPCP1; 1.2.1.9: NADP-dependent glyceraldehyde-3-phosphate dehydrogenase; 1.2.4.1: pyruvate dehydrogenase E1 component subunit; 2.2.1.1: transketolase; 2.3.1.12: dihydrolipoyllysine-residue acetyltransferase component 4 of pyruvate dehydrogenase complex; 2.3.3.8: ATP-citrate synthase; 2.4.1.1: alpha-1,4 glucan phosphorylase L-2 isozyme; 2.4.1.13: sucrose synthase; 2.4.1.15: trehalose-phosphate synthase; 2.7.1.1: hexokinase; 2.7.1.90: pyrophosphate–fructose 6-phosphate 1-phosphotransferase subunit alpha; 2.7.2.3: phosphoglycerate kinase; 3.1.3.11: fructose-1,6-bisphosphatase; 3.1.3.12: trehalose-phosphate synthase; 3.2.1.2: beta-amylase 3; 3.2.1.21: beta-glucosidase; 3.2.1.4: endoglucanase 24-like; 4.1.2.13: fructose-bisphosphate aldolase 1; 5.1.3.1: ribulose-phosphate 3-epimerase; 5.3.1.6; probable ribose-5-phosphate isomerase 2; 5.4.2.12: probable 2-carboxy-D-arabinitol-1-phosphatase; 2.3.3.9: malate synthase; 1.1.1.95: glycerate dehydrogenase; 2.7.1.11: ATP-dependent 6-phosphofructokinase 6.
Paper: Integrative comparative analyses of metabolite and transcript profiles uncovers complex regulatory network in tomato (Solanum lycopersicum L.) fruit undergoing chilling injury. Wen-Fa Zhang, et al. Sci Rep. 2019;9:4470. PMC6418210, F4
Pathway figure: Schematic network of sugar and organic metabolism network
